A KEGG ortholog group

## Functional classification
- KEGG Orthology (KO) > Brite Hierarchies > Protein families: metabolism > Glycosyltransferases
- Enzymes > 2. Transferases > 2.4  Glycosyltransferases > 2.4.1  Hexosyltransferases > 2.4.1.153  this ortholog
- Glycosyltransferases > N-Glycan biosynthesis > Dol-linked oligosaccharide

The ortholog described above: UDP-N-acetylglucosamine---dolichyl-phosphate N-acetylglucosaminyltransferase
KEGG ortholog K21304
Symbol: aglK
EC: 2.4.1.153

## Cross-references
- COG: COG0463
- CAZy: GT2

## References
- Larkin A et al. Biochemical evidence for an alternate pathway in N-linked glycoprotein biosynthesis. Nat Chem Biol 9:367-73 (2013) doi:10.1038/nchembio.1249
